Caption: Mitochondrial oxidation of nutrients, including glucose, amino acids and fatty acids, through the tricarboxylic acid (TCA) cycle and the electron transport chain (ETC) is a highly efficient means of producing energy for quiescent, differentiated cells. However, during periods of increased proliferation, such as after immune activation or malignant transformation, cells upregulate an alternative pathway for glucose metabolism, called aerobic glycolysis. Although less efficient in generating ATP, aerobic glycolysis allows for more rapid metabolism of glucose, efficient disposal of excess carbon and regeneration of NAD+ while preserving mitochondrial enzymatic activity for anabolic processes. Glycolytic intermediates are channelled through other essential pathways, such as the pentose phosphate pathway, the one-carbon pathway and the hexosamine biosynthesis pathway. These pathways support cellular processes that are critical for highly proliferative cells, such as synthesis of fatty acids and nucleic acids. Pathways for the metabolism of glutamine are also upregulated in the setting of increased proliferation. In addition to supplying the TCA cycle with carbon skeletons that maintain intermediates for biosynthesis of amino acids, nucleic acids and fatty acids (a process known as anaplerosis), glutamine is the primary source of nitrogen used for amino acid and nucleic acid synthesis. These cells also upregulate a broad range of amino acid transporters and maintain tightly controlled redox balance, primarily through NADPH synthesis. Many cells within the tumour microenvironment (TME) express ectoenzymes, such as indoleamine 2,3-dioxygenase (IDO), arginase 1 (ARG1) and CD73, which deplete nutrients, as well as increase immunosuppressive metabolites, such as kynurenine and adenosine. Along with a deranged microvasculature, these metabolic adaptations can have profound effects on the metabolic make-up of the TME, leading to depletion of vital nutrients, hypoxia, acidosis and the generation of immune-toxic metabolites as shown. MDSC, myeloid-derived suppressor cell; R-2-HG, (R)-2-hydroxyglutarate; ROS, reactive oxygen species; Teff, effector T; Treg, regulatory T.
Paper: Metabolism of immune cells in cancer. Robert D. Leone, et al. Nat Rev Cancer. ;20(9):516-531. PMC8041116, F1
Pathway figure: Metabolism of immune cells in cancer
